OptFlux repository model iBif452: Cysteine and Methionine
Organism: an organism that the file does not name
12 reactions and 13 genes.

1. homoserine O-succinyltransferase (HSST), EC 2.3.1.46
   Succinyl-CoA_C25H40N7O19P3S + L-Homoserine_C4H9NO3 -> Coenzyme A_C21H36N7O16P3S + O-Succinyl-L-homoserine_C8H13NO6  (cytosol)
   Genes: BIFADO_01609

2. O-succinylhomoserine lyase (L-cysteine) (SHSL1), EC 2.5.1.48
   O-Succinyl-L-homoserine_C8H13NO6 + L-Cysteine_C3H7NO2S -> H+ + Succinate_C4H6O4 + L-Cystathionine_C7H14N2O4S  (cytosol)
   Genes: BIFADO_00780

3. cystathionine b-lyase (CYSTL), EC 4.4.1.8
   H2O_H2O + L-Cystathionine_C7H14N2O4S -> Ammonium_H3N + Pyruvate_C3H4O3 + L-Homocysteine_C4H9NO2S  (cytosol)
   Genes: BIFADO_00814 and BIFADO_00999 and BIFADO_02307 Closed in the default model.

4. O-succinylhomoserine (thiol)-lyase (YML082W), EC 2.5.1.48
   O-Succinyl-L-homoserine_C8H13NO6 <-> H+ + Ammonium_H3N + Succinate_C4H6O4 + 2-Oxobutanoate_C4H6O3  (cytosol)
   Genes: BIFADO_00780

5. 5-methyltetrahydropteroyltriglutamate-homocysteine methyltransferase (RHEA_21199), EC 2.1.1.14
   L-Homocysteine_C4H9NO2S + 5-Methyltetrahydropteroyltri-L-glutamate_C30H39N9O12 -> L-Methionine_C5H11NO2S + Tetrahydropteroyltri-L-glutamate_C29H37N9O12  (cytosol)
   Genes: BIFADO_01250

6. methionine adenosyltransferase (METAT), EC 2.5.1.6
   ATP_C10H16N5O13P3 + H2O_H2O + L-Methionine_C5H11NO2S -> Phosphate_H3O4P + Diphosphate_H4O7P2 + S-Adenosyl-L-methionine_C15H22N6O5S  (cytosol)
   Genes: BIFADO_00854

7. cystathionine beta-synthase (RHEA_10115), EC 4.2.1.22
   L-Serine_C3H7NO3 + L-Homocysteine_C4H9NO2S <-> H2O_H2O + L-Cystathionine_C7H14N2O4S  (cytosol)
   Genes: BIFADO_00778

8. S-adenosylhomocysteine nucleosidase (AHCYSNS), EC 3.2.2.9
   H2O_H2O + S-Adenosyl-L-homocysteine_C14H20N6O5S -> Adenine_C5H5N5 + S-Ribosyl-L-homocysteine_C9H17NO6S  (cytosol)
   Genes: BIFADO_00513

9. S-ribosylhomocysteine cleavage enzyme (RHCCE), EC 4.4.1.21
   S-Ribosyl-L-homocysteine_C9H17NO6S -> L-Homocysteine_C4H9NO2S + 4,5-dihydroxy-2,3-pentanedione_C5H8O4  (cytosol)
   Genes: BIFADO_00782

10. Branched-chain-amino-acid aminotransferase, cytosolic (BAT2_4)
   L-Glutamate_C5H9NO4 + 2-oxo-4-methylthiobutanoate_C5H8O3S -> L-Methionine_C5H11NO2S + 2-Oxoglutarate_C5H6O5  (cytosol)
   Genes: BIFADO_00813

11. cystathionine gamma-synthase (RHEA_30934), EC 2.5.1.48
   L-Cysteine_C3H7NO2S + O-Acetyl-L-homoserine_C6H11NO4 -> H+ + Acetate_C2H4O2 + L-Cystathionine_C7H14N2O4S  (cytosol)
   Genes: BIFADO_00780

12. O-acetylhomoserine sulfhydrylase (MET17_1), EC 2.5.1.49
   O-Acetyl-L-homoserine_C6H11NO4 + Methanethiol_CH4S -> Acetate_C2H4O2 + L-Methionine_C5H11NO2S  (cytosol)
   Genes: BIFADO_00682 and BIFADO_00920